Glycolysis in Dehalococcoides mccartyi (strain ATCC BAA-2100 / JCM 16839 / KCTC 5957 / BAV1)

Class: Carbohydrate degradation

Sub-pathway: D-glyceraldehyde 3-phosphate from glycerone phosphate
Step 1 of 1: Triosephosphate isomerase, gene tpiA (DehaBAV1_0672), UniProt A5FRB6, EC 5.3.1.1
  D-glyceraldehyde 3-phosphate = dihydroxyacetone phosphate [RHEA:18585]
  Location: Cytoplasm
  Function: Involved in the gluconeogenesis. Catalyzes stereospecifically the conversion of dihydroxyacetone phosphate (DHAP) to D-glyceraldehyde-3-phosphate (G3P).
  Evidence for the pathway: by sequence model

Sub-pathway: pyruvate from D-glyceraldehyde 3-phosphate
Step 4 of 5: Enolase, gene eno (DehaBAV1_0568), UniProt A5FRM5, EC 4.2.1.11
  (2R)-2-phosphoglycerate = phosphoenolpyruvate + H2O [RHEA:10164]
  Cofactors: Mg(2+)
  Location: Cytoplasm. Secreted. Cell surface
  Function: Catalyzes the reversible conversion of 2-phosphoglycerate (2-PG) into phosphoenolpyruvate (PEP). It is essential for the degradation of carbohydrates via glycolysis.
  Evidence for the pathway: by sequence model
